A biochemical reaction

Equation
NAD+ + 2 Fe2+ <=> NADH + H+ + 2 Fe3+

Compounds
NAD+ (C00003, C21H28N7O14P2)
NADH (C00004, C21H29N7O14P2)
H+ (C00080, H)
Fe2+ (C14818, Fe)
Fe3+ (C14819, Fe)

Substrate-product pairs
NAD+ / NADH (RC00001)
Fe2+ / Fe3+ (RC02758)

This reaction is Fe2+:NAD+ oxidoreductase.
KEGG reaction R00092
Also called: NADH:Fe3+ oxidoreductase

Enzymes
ferric-chelate reductase (NADH) (EC 1.16.1.7)
